MNXR134951: 15-methyl-hexa-decanoyl-ACP:[acyl-carrier-protein] transferase

Reaction: fa11coa + ACP = CoA + 15-methyl-hexa-decanoyl-ACP
Not balanced or not checked.
Compounds:
- fa11coa (MNXM5741; seedM:cpd11432)
- ACP (MNXM740696; seedM:cpd11493)
- CoA (MNXM727276; chebi:57287), C21H32N7O16P3S, charge -4, SMILES CC(C)(COP(=O)([O-])OP(=O)([O-])OC[C@H]1O[C@@H](N2C=NC3=C2N=CN=C3N)[C@H](O)[C@@H]1OP(=O)([O-])[O-])[C@@H](O)C(=O)NCCC(=O)NCCS
- 15-methyl-hexa-decanoyl-ACP (MNXM8026; seedM:cpd11544)
EC numbers: 2.3.1.0

The same reaction in each source database:
- ModelSEED rxn05454 (15-methyl-hexa-decanoyl-ACP:[acyl-carrier-protein] transferase): CoA + 2 H+ + 15-methyl-hexa-decanoyl-ACP = fa11coa + ACP
